iIS312_Amastigote: Other
Organism: Trypanosoma cruzi Dm28c
4 reactions and 7 genes.

reaction | equation | compartment | EC | gene rule | PMID
r0009: Pyrophosphate phosphohydrolase EC:3.6.1.1 | H2O + Diphosphate -> H+ + 2 Phosphate | peroxisome/glyoxysome | 3.6.1.1 | TCDM_13977 | -
PPA: Inorganic diphosphatase | H2O + Diphosphate -> H+ + 2 Phosphate | cytosol | 3.6.1.1 | TCDM_13977 | -
PPAm: Inorganic diphosphatase | H2O + Diphosphate -> H+ + 2 Phosphate | mitochondria | 3.6.1.1 | TCDM_13977 | -
ADK1g: Adenylatekinase,glycosome | AMP C10H12N5O7P + ATP C10H12N5O13P3 <-> 2 ADP C10H12N5O10P2 | peroxisome/glyoxysome | - | TCDM_03235 or TCDM_04158 or TCDM_08877 or TCDM_13770 or TCDM_13973 or TCDM_14420 | -

Genes: TCDM_13977, TCDM_03235, TCDM_04158, TCDM_08877, TCDM_13770, TCDM_13973, TCDM_14420